Text mining of the figure suggests these Homo sapiens genes: FLT3, CDK2, AR, JAK2, PTK2, HSP90AA1, FGF2, PTGER4, PTPN6, FLT1, PTGS2, CASP8, CASP3, EP300, PLK1, PRKCA, CDC25B, MTOR, TP53, CSF1R, KIT, FGF1, CDK1, AURKA, PRKCE, EGFR, ERBB2, KDR, AKT1, MDM2, SRC

Caption: SX Components-Targets-Pathways Network (Green hexagon node shows SX, pink diamond nodes show the components, blue rectangle nodes show target genes, orange ellipse-shape nodes show pathways and edges show the interaction between two nodes).
Paper: Multi-target mechanism of Solanum xanthocarpum for treatment of psoriasis based on network pharmacology and molecular docking. Nilanchala Sahu, et al. Saudi Pharm J. 2023 Sep 16;31(11):101788. PMC10551897, F8
Pathway figure: SX Components-Targets-Pathways Network (Green hexagon node shows SX, pink diamond nodes show the components, blue rectangle nodes show target genes, orange ellipse-shape nodes show pathways and edges show the interaction between two nodes)
